MNXR172289: reaction in the MetaNetX namespace

Reaction: Complement component C3a (MNXM1099738) + Complement component C3b (MNXM1100288) = Complement component C3 (MNXM1099739)
Not balanced or not checked.
Compounds:
- Complement component C3a (MNXM1099738; sabiorkM:30230)
- Complement component C3b (MNXM1100288; sabiorkM:5399)
- Complement component C3 (MNXM1099739; sabiorkM:30231)
EC numbers: 3.4.21

The same reaction in each source database:
- SABIO-RK 14425: Complement component C3 = Complement component C3b + Complement component C3a
